A glycan

[Properties]
Mass: 620.6
Composition: (Gal)1 (Glc)1 (LFuc)1 (Xyl)1

This glycan is (Gal)1 (Glc)1 (LFuc)1 (Xyl)1.
KEGG glycan G07800

[Cross-references]
CCSD
GlyTouCan: G93788DQ
JCGGDB: JCGG-STR013481
